PIGL (phosphatidylinositol glycan anchor biosynthesis, class L)
Signalling relations curated in SPIKE. Organism: Homo sapiens.

Upstream: MYC activates (+) PIGL by transcription regulation. MYC putative target genes [Zeller 2006, PMID 17093053]